A human gene variant entry

Variations
- mutations; OmimVar: 155541

Networks
- Neuroactive ligand signaling (nt06544)

Diseases
- Genetic obesity (H02106)

The variant described above: MC4R mutation
KEGG variant 4160v1, Homo sapiens
Type: Loss of function
Gene: MC4R  melanocortin 4 receptor

References
- Vaisse C et al. A frameshift mutation in human MC4R is associated with a dominant form of obesity. Nat Genet 20:113-4 (1998) PMID:9771699
- Yeo GS et al. Mutations in the human melanocortin-4 receptor gene associated with severe familial obesity disrupts receptor function through multiple molecular  mechanisms. Hum Mol Genet 12:561-74 (2003) doi:10.1093/hmg/ddg057
